Organism: Pseudomonas aeruginosa (strain UCBPP-PA14)

Sub-pathway: (R)-pantoate from 3-methyl-2-oxobutanoate
Step 1 of 2: 3-methyl-2-oxobutanoate hydroxymethyltransferase 1, gene panB1 (PA14_43830), UniProt Q02K83, EC 2.1.2.11
  (6R)-5,10-methylene-5,6,7,8-tetrahydrofolate + 3-methyl-2-oxobutanoate + H2O = 2-dehydropantoate + (6S)-5,6,7,8-tetrahydrofolate [RHEA:11824]
  Cofactors: Mg(2+)
  Location: Cytoplasm
  Function: Catalyzes the reversible reaction in which hydroxymethyl group from 5,10-methylenetetrahydrofolate is transferred onto alpha-ketoisovalerate to form ketopantoate.
  Evidence for the pathway: by sequence model
Step 1 of 2: 3-methyl-2-oxobutanoate hydroxymethyltransferase 2, gene panB2 (PA14_62580), UniProt Q02FU3, EC 2.1.2.11
  (6R)-5,10-methylene-5,6,7,8-tetrahydrofolate + 3-methyl-2-oxobutanoate + H2O = 2-dehydropantoate + (6S)-5,6,7,8-tetrahydrofolate [RHEA:11824]
  Cofactors: Mg(2+)
  Location: Cytoplasm
  Evidence for the pathway: by sequence model

Sub-pathway: beta-alanine from L-aspartate
Step 1 of 1: Aspartate 1-decarboxylase, gene panD (PA14_62600), UniProt Q02FU1, EC 4.1.1.11
  L-aspartate + H(+) = beta-alanine + CO2 [RHEA:19497]
  Cofactors: pyruvate
  Location: Cytoplasm
  Function: Catalyzes the pyruvoyl-dependent decarboxylation of aspartate to produce beta-alanine.
  Evidence for the pathway: by sequence model

Sub-pathway: (R)-pantothenate from (R)-pantoate and beta-alanine
Step 1 of 1: Pantothenate synthetase, gene panC (PA14_62590), UniProt Q02FU2, EC 6.3.2.1
  (R)-pantoate + beta-alanine + ATP = (R)-pantothenate + AMP + diphosphate + H(+) [RHEA:10912]
  Location: Cytoplasm
  Function: Catalyzes the condensation of pantoate with beta-alanine in an ATP-dependent reaction via a pantoyl-adenylate intermediate.
  Evidence for the pathway: by sequence model

Pathway: (R)-pantothenate biosynthesis (cofactor biosynthesis) in Pseudomonas aeruginosa (strain UCBPP-PA14).
